BioModels MODEL3632127506: Jablonsky2008_kinetic_model_of_dimeric_PSII (part 13 of 15)

Publication: PMID 18845578

This is a kinetic model of the dimeric photosystem II (PSII).
The model has partially based on the earlier model used for simulation of the flash-induced period-four damped oscillation of oxygen evolution and chlorophyll fluorescence (Jablonsky J and Lazar D (2008) Biophys J, 94: 2725-2736 pubmedID: 18178650 ). For short description of reactions and initial concentrations, see the notes in the model file. For explanation of the value of the rate constants, see: Lazar D (2003) J. theor. Biol. 220:469-503 pubmedID: 12623282 ; Jablonsky J and Lazar D, 2008 Biophys J, 94: 2725-2736 pubmedID: 18178650 and Jablonsky, Susila and Lazar, 2008, DOI: 10.1093/bioinformatics/btn530 pubmedID: 18845578 ).
In this model the hypothetic cooperation in the water splitting is considered as the cross-backward-oxidation of the P680 (in the PSII which is already in the S2-state) by [YZoxS1] (in the PSII in which the S1-S2 transition is not finished). The cooperation (between compartment1 = 1st PSII and compartment2 = 2nd PSII) is the best explanation of the second turnover of PSII induced by short flashes which is available now. We concluded that the double turnover of the PSII induced by short flashes is caused either by the cooperation in the water splitting or our knowledge of the main pathway of the electron transport through the PSII is incomplete and besides D1-Y161, other cofactor which enables oxidation of the special chlorophyll pair (P680), e.g., L-Y34, must be considered.
The oxygen signal in the model is defined as a maximum of the sum of concentrations of the model forms in the iS3Yp-state (handled in MATLAB). This version of model cannot be used for simulation of the chlorophyll fluorescence because for simplicity the reactions behind the loss of excited state are not considered.
The meaning of the particular letters in the model is as follows: P – P680 (special chlorophyll pair), H – pheophytin, A – QA (the first quinone electron acceptor), B – QB (the second quinone electron acceptor), PQ – oxidized plastoquinone molecules in the PQ pool, PQH – reduced and protonated PQ molecules in the PQ pool, Y/Yp – reduced/oxidized state of tyrosine 161-D1, YD/YDox – reduced/oxidized state of tyrosine 160-D2, Sn (n = 0, 1, 2, 3) – the S-states of oxygen evolving complex (OEC), iSn (n = 0, 1, 2, 3) – the intermediate S-states of OEC.
All reactions describing electron transport through PSII entered into the model are assumed to be first order reactions with respect to one reactant and are defined as mass action reactions. Cooperation between photosystem II within dimer in the water splitting is described by the second order kinetics. This approach shows that the second order kinetics used for description of oxidation of the tyrosine D1-Y161 in the multi-units PSII model can be in this case justified.
two compartments => two photosystems II connected by cooperation in the water splitting
initial conditions:
S1=100%,
YDox=89%
PHABm = 0.25
PHAB = 0.75
list of reactions (compartments 1 and 2):
R1-R144 ... excitation
R145- R180... charge separation_open
R181- R216... charge separation_closed
R217-R324 ... charge stabilisation
R325-R360 ... recombination PpHm (P680+pheophytin-)
R361-R396... recombination PpAm (P680+QA-)
R397-R399 ... recombination S2Am (S2-state of OEC and QA-)
R400-R471 ... electron transfer from QA to QB
R472-R543 ... electron transfer from QA to QB-
R544-R687 ... exchange of double reduced QB by free plastoquinone molecule from the PQ pool
R688 ... Ox/red PQ and PQH
R689-R700 ... reduction of Pp by Yz in S0
R701-R712 ... reduction of Pp by Yz in S1
R713-R724 ... reduction of Pp by Yz in S2
R725-R736 ... reduction of Pp by Yz in S3
R737-R784 ... formation of the intermediated S-states iS0,1,2, 3
R785-R832 ... electron donation from OEC to YZox during the S0->S1, S1->S2, S2->S3, S3->S0 transitions (Kok cycle)
R833-R850 ... YD oxidation by S3/S2 state of OEC; YDox reduction by S0 state of OEC
R1701-R1750 ... cooperation between 1st and 2nd PSII

1417. R567_1_2: iS3YpPHABmm_1_2 [compartment_1_2] + PQ_1_2 [compartment_1_2] <=> iS3YpPHAB_1_2 [compartment_1_2] + PQH_1_2 [compartment_1_2]
   rate = k1_1417 * iS3YpPHABmm_1_2 * PQ_1_2 - k2_1417 * iS3YpPHAB_1_2 * PQH_1_2
   with k1_1417 = 250, k2_1417 = 2.5
1418. R568_1_2: S0YPeHABmm_1_2 [compartment_1_2] + PQ_1_2 [compartment_1_2] <=> S0YPeHAB_1_2 [compartment_1_2] + PQH_1_2 [compartment_1_2]
   rate = k1_1418 * S0YPeHABmm_1_2 * PQ_1_2 - k2_1418 * S0YPeHAB_1_2 * PQH_1_2
   with k1_1418 = 250, k2_1418 = 2.5
1419. R569_1_2: S0YpPeHABmm_1_2 [compartment_1_2] + PQ_1_2 [compartment_1_2] <=> S0YpPeHAB_1_2 [compartment_1_2] + PQH_1_2 [compartment_1_2]
   rate = k1_1419 * S0YpPeHABmm_1_2 * PQ_1_2 - k2_1419 * S0YpPeHAB_1_2 * PQH_1_2
   with k1_1419 = 250, k2_1419 = 2.5
1420. R570_1_2: iS0YpPeHABmm_1_2 [compartment_1_2] + PQ_1_2 [compartment_1_2] <=> iS0YpPeHAB_1_2 [compartment_1_2] + PQH_1_2 [compartment_1_2]
   rate = k1_1420 * iS0YpPeHABmm_1_2 * PQ_1_2 - k2_1420 * iS0YpPeHAB_1_2 * PQH_1_2
   with k1_1420 = 250, k2_1420 = 2.5
1421. R571_1_2: S1YPeHABmm_1_2 [compartment_1_2] + PQ_1_2 [compartment_1_2] <=> S1YPeHAB_1_2 [compartment_1_2] + PQH_1_2 [compartment_1_2]
   rate = k1_1421 * S1YPeHABmm_1_2 * PQ_1_2 - k2_1421 * S1YPeHAB_1_2 * PQH_1_2
   with k1_1421 = 250, k2_1421 = 2.5
1422. R572_1_2: S1YpPeHABmm_1_2 [compartment_1_2] + PQ_1_2 [compartment_1_2] <=> S1YpPeHAB_1_2 [compartment_1_2] + PQH_1_2 [compartment_1_2]
   rate = k1_1422 * S1YpPeHABmm_1_2 * PQ_1_2 - k2_1422 * S1YpPeHAB_1_2 * PQH_1_2
   with k1_1422 = 250, k2_1422 = 2.5
1423. R573_1_2: iS1YpPeHABmm_1_2 [compartment_1_2] + PQ_1_2 [compartment_1_2] <=> iS1YpPeHAB_1_2 [compartment_1_2] + PQH_1_2 [compartment_1_2]
   rate = k1_1423 * iS1YpPeHABmm_1_2 * PQ_1_2 - k2_1423 * iS1YpPeHAB_1_2 * PQH_1_2
   with k1_1423 = 250, k2_1423 = 2.5
1424. R574_1_2: S2YPeHABmm_1_2 [compartment_1_2] + PQ_1_2 [compartment_1_2] <=> S2YPeHAB_1_2 [compartment_1_2] + PQH_1_2 [compartment_1_2]
   rate = k1_1424 * S2YPeHABmm_1_2 * PQ_1_2 - k2_1424 * S2YPeHAB_1_2 * PQH_1_2
   with k1_1424 = 250, k2_1424 = 2.5
1425. R575_1_2: S2YpPeHABmm_1_2 [compartment_1_2] + PQ_1_2 [compartment_1_2] <=> S2YpPeHAB_1_2 [compartment_1_2] + PQH_1_2 [compartment_1_2]
   rate = k1_1425 * S2YpPeHABmm_1_2 * PQ_1_2 - k2_1425 * S2YpPeHAB_1_2 * PQH_1_2
   with k1_1425 = 250, k2_1425 = 2.5
1426. R576_1_2: iS2YpPeHABmm_1_2 [compartment_1_2] + PQ_1_2 [compartment_1_2] <=> iS2YpPeHAB_1_2 [compartment_1_2] + PQH_1_2 [compartment_1_2]
   rate = k1_1426 * iS2YpPeHABmm_1_2 * PQ_1_2 - k2_1426 * iS2YpPeHAB_1_2 * PQH_1_2
   with k1_1426 = 250, k2_1426 = 2.5
1427. R577_1_2: S3YPeHABmm_1_2 [compartment_1_2] + PQ_1_2 [compartment_1_2] <=> S3YPeHAB_1_2 [compartment_1_2] + PQH_1_2 [compartment_1_2]
   rate = k1_1427 * S3YPeHABmm_1_2 * PQ_1_2 - k2_1427 * S3YPeHAB_1_2 * PQH_1_2
   with k1_1427 = 250, k2_1427 = 2.5
1428. R578_1_2: S3YpPeHABmm_1_2 [compartment_1_2] + PQ_1_2 [compartment_1_2] <=> S3YpPeHAB_1_2 [compartment_1_2] + PQH_1_2 [compartment_1_2]
   rate = k1_1428 * S3YpPeHABmm_1_2 * PQ_1_2 - k2_1428 * S3YpPeHAB_1_2 * PQH_1_2
   with k1_1428 = 250, k2_1428 = 2.5
1429. R579_1_2: iS3YpPeHABmm_1_2 [compartment_1_2] + PQ_1_2 [compartment_1_2] <=> iS3YpPeHAB_1_2 [compartment_1_2] + PQH_1_2 [compartment_1_2]
   rate = k1_1429 * iS3YpPeHABmm_1_2 * PQ_1_2 - k2_1429 * iS3YpPeHAB_1_2 * PQH_1_2
   with k1_1429 = 250, k2_1429 = 2.5
1430. R580_1_2: S0YPpHmABmm_1_2 [compartment_1_2] + PQ_1_2 [compartment_1_2] <=> S0YPpHmAB_1_2 [compartment_1_2] + PQH_1_2 [compartment_1_2]
   rate = k1_1430 * S0YPpHmABmm_1_2 * PQ_1_2 - k2_1430 * S0YPpHmAB_1_2 * PQH_1_2
   with k1_1430 = 250, k2_1430 = 2.5
1431. R581_1_2: S0YpPpHmABmm_1_2 [compartment_1_2] + PQ_1_2 [compartment_1_2] <=> S0YpPpHmAB_1_2 [compartment_1_2] + PQH_1_2 [compartment_1_2]
   rate = k1_1431 * S0YpPpHmABmm_1_2 * PQ_1_2 - k2_1431 * S0YpPpHmAB_1_2 * PQH_1_2
   with k1_1431 = 250, k2_1431 = 2.5
1432. R582_1_2: iS0YpPpHmABmm_1_2 [compartment_1_2] + PQ_1_2 [compartment_1_2] <=> iS0YpPpHmAB_1_2 [compartment_1_2] + PQH_1_2 [compartment_1_2]
   rate = k1_1432 * iS0YpPpHmABmm_1_2 * PQ_1_2 - k2_1432 * iS0YpPpHmAB_1_2 * PQH_1_2
   with k1_1432 = 250, k2_1432 = 2.5
1433. R583_1_2: S1YPpHmABmm_1_2 [compartment_1_2] + PQ_1_2 [compartment_1_2] <=> S1YPpHmAB_1_2 [compartment_1_2] + PQH_1_2 [compartment_1_2]
   rate = k1_1433 * S1YPpHmABmm_1_2 * PQ_1_2 - k2_1433 * S1YPpHmAB_1_2 * PQH_1_2
   with k1_1433 = 250, k2_1433 = 2.5
1434. R584_1_2: S1YpPpHmABmm_1_2 [compartment_1_2] + PQ_1_2 [compartment_1_2] <=> S1YpPpHmAB_1_2 [compartment_1_2] + PQH_1_2 [compartment_1_2]
   rate = k1_1434 * S1YpPpHmABmm_1_2 * PQ_1_2 - k2_1434 * S1YpPpHmAB_1_2 * PQH_1_2
   with k1_1434 = 250, k2_1434 = 2.5
1435. R585_1_2: iS1YpPpHmABmm_1_2 [compartment_1_2] + PQ_1_2 [compartment_1_2] <=> iS1YpPpHmAB_1_2 [compartment_1_2] + PQH_1_2 [compartment_1_2]
   rate = k1_1435 * iS1YpPpHmABmm_1_2 * PQ_1_2 - k2_1435 * iS1YpPpHmAB_1_2 * PQH_1_2
   with k1_1435 = 250, k2_1435 = 2.5
1436. R586_1_2: S2YPpHmABmm_1_2 [compartment_1_2] + PQ_1_2 [compartment_1_2] <=> S2YPpHmAB_1_2 [compartment_1_2] + PQH_1_2 [compartment_1_2]
   rate = k1_1436 * S2YPpHmABmm_1_2 * PQ_1_2 - k2_1436 * S2YPpHmAB_1_2 * PQH_1_2
   with k1_1436 = 250, k2_1436 = 2.5
1437. R587_1_2: S2YpPpHmABmm_1_2 [compartment_1_2] + PQ_1_2 [compartment_1_2] <=> S2YpPpHmAB_1_2 [compartment_1_2] + PQH_1_2 [compartment_1_2]
   rate = k1_1437 * S2YpPpHmABmm_1_2 * PQ_1_2 - k2_1437 * S2YpPpHmAB_1_2 * PQH_1_2
   with k1_1437 = 250, k2_1437 = 2.5
1438. R588_1_2: iS2YpPpHmABmm_1_2 [compartment_1_2] + PQ_1_2 [compartment_1_2] <=> iS2YpPpHmAB_1_2 [compartment_1_2] + PQH_1_2 [compartment_1_2]
   rate = k1_1438 * iS2YpPpHmABmm_1_2 * PQ_1_2 - k2_1438 * iS2YpPpHmAB_1_2 * PQH_1_2
   with k1_1438 = 250, k2_1438 = 2.5
1439. R589_1_2: S3YPpHmABmm_1_2 [compartment_1_2] + PQ_1_2 [compartment_1_2] <=> S3YPpHmAB_1_2 [compartment_1_2] + PQH_1_2 [compartment_1_2]
   rate = k1_1439 * S3YPpHmABmm_1_2 * PQ_1_2 - k2_1439 * S3YPpHmAB_1_2 * PQH_1_2
   with k1_1439 = 250, k2_1439 = 2.5
1440. R590_1_2: S3YpPpHmABmm_1_2 [compartment_1_2] + PQ_1_2 [compartment_1_2] <=> S3YpPpHmAB_1_2 [compartment_1_2] + PQH_1_2 [compartment_1_2]
   rate = k1_1440 * S3YpPpHmABmm_1_2 * PQ_1_2 - k2_1440 * S3YpPpHmAB_1_2 * PQH_1_2
   with k1_1440 = 250, k2_1440 = 2.5
1441. R591_1_2: iS3YpPpHmABmm_1_2 [compartment_1_2] + PQ_1_2 [compartment_1_2] <=> iS3YpPpHmAB_1_2 [compartment_1_2] + PQH_1_2 [compartment_1_2]
   rate = k1_1441 * iS3YpPpHmABmm_1_2 * PQ_1_2 - k2_1441 * iS3YpPpHmAB_1_2 * PQH_1_2
   with k1_1441 = 250, k2_1441 = 2.5
1442. R592_1_2: S0YPpHAmBmm_1_2 [compartment_1_2] + PQ_1_2 [compartment_1_2] <=> S0YPpHAmB_1_2 [compartment_1_2] + PQH_1_2 [compartment_1_2]
   rate = k1_1442 * S0YPpHAmBmm_1_2 * PQ_1_2 - k2_1442 * S0YPpHAmB_1_2 * PQH_1_2
   with k1_1442 = 250, k2_1442 = 2.5
1443. R593_1_2: S0YpPpHAmBmm_1_2 [compartment_1_2] + PQ_1_2 [compartment_1_2] <=> S0YpPpHAmB_1_2 [compartment_1_2] + PQH_1_2 [compartment_1_2]
   rate = k1_1443 * S0YpPpHAmBmm_1_2 * PQ_1_2 - k2_1443 * S0YpPpHAmB_1_2 * PQH_1_2
   with k1_1443 = 250, k2_1443 = 2.5
1444. R594_1_2: iS0YpPpHAmBmm_1_2 [compartment_1_2] + PQ_1_2 [compartment_1_2] <=> iS0YpPpHAmB_1_2 [compartment_1_2] + PQH_1_2 [compartment_1_2]
   rate = k1_1444 * iS0YpPpHAmBmm_1_2 * PQ_1_2 - k2_1444 * iS0YpPpHAmB_1_2 * PQH_1_2
   with k1_1444 = 250, k2_1444 = 2.5
1445. R595_1_2: S1YPpHAmBmm_1_2 [compartment_1_2] + PQ_1_2 [compartment_1_2] <=> S1YPpHAmB_1_2 [compartment_1_2] + PQH_1_2 [compartment_1_2]
   rate = k1_1445 * S1YPpHAmBmm_1_2 * PQ_1_2 - k2_1445 * S1YPpHAmB_1_2 * PQH_1_2
   with k1_1445 = 250, k2_1445 = 2.5
1446. R596_1_2: S1YpPpHAmBmm_1_2 [compartment_1_2] + PQ_1_2 [compartment_1_2] <=> S1YpPpHAmB_1_2 [compartment_1_2] + PQH_1_2 [compartment_1_2]
   rate = k1_1446 * S1YpPpHAmBmm_1_2 * PQ_1_2 - k2_1446 * S1YpPpHAmB_1_2 * PQH_1_2
   with k1_1446 = 250, k2_1446 = 2.5
1447. R597_1_2: iS1YpPpHAmBmm_1_2 [compartment_1_2] + PQ_1_2 [compartment_1_2] <=> iS1YpPpHAmB_1_2 [compartment_1_2] + PQH_1_2 [compartment_1_2]
   rate = k1_1447 * iS1YpPpHAmBmm_1_2 * PQ_1_2 - k2_1447 * iS1YpPpHAmB_1_2 * PQH_1_2
   with k1_1447 = 250, k2_1447 = 2.5
1448. R598_1_2: S2YPpHAmBmm_1_2 [compartment_1_2] + PQ_1_2 [compartment_1_2] <=> S2YPpHAmB_1_2 [compartment_1_2] + PQH_1_2 [compartment_1_2]
   rate = k1_1448 * S2YPpHAmBmm_1_2 * PQ_1_2 - k2_1448 * S2YPpHAmB_1_2 * PQH_1_2
   with k1_1448 = 250, k2_1448 = 2.5
1449. R599_1_2: S2YpPpHAmBmm_1_2 [compartment_1_2] + PQ_1_2 [compartment_1_2] <=> S2YpPpHAmB_1_2 [compartment_1_2] + PQH_1_2 [compartment_1_2]
   rate = k1_1449 * S2YpPpHAmBmm_1_2 * PQ_1_2 - k2_1449 * S2YpPpHAmB_1_2 * PQH_1_2
   with k1_1449 = 250, k2_1449 = 2.5
1450. R600_1_2: iS2YpPpHAmBmm_1_2 [compartment_1_2] + PQ_1_2 [compartment_1_2] <=> iS2YpPpHAmB_1_2 [compartment_1_2] + PQH_1_2 [compartment_1_2]
   rate = k1_1450 * iS2YpPpHAmBmm_1_2 * PQ_1_2 - k2_1450 * iS2YpPpHAmB_1_2 * PQH_1_2
   with k1_1450 = 250, k2_1450 = 2.5
1451. R601_1_2: S3YPpHAmBmm_1_2 [compartment_1_2] + PQ_1_2 [compartment_1_2] <=> S3YPpHAmB_1_2 [compartment_1_2] + PQH_1_2 [compartment_1_2]
   rate = k1_1451 * S3YPpHAmBmm_1_2 * PQ_1_2 - k2_1451 * S3YPpHAmB_1_2 * PQH_1_2
   with k1_1451 = 250, k2_1451 = 2.5
1452. R602_1_2: S3YpPpHAmBmm_1_2 [compartment_1_2] + PQ_1_2 [compartment_1_2] <=> S3YpPpHAmB_1_2 [compartment_1_2] + PQH_1_2 [compartment_1_2]
   rate = k1_1452 * S3YpPpHAmBmm_1_2 * PQ_1_2 - k2_1452 * S3YpPpHAmB_1_2 * PQH_1_2
   with k1_1452 = 250, k2_1452 = 2.5
1453. R603_1_2: iS3YpPpHAmBmm_1_2 [compartment_1_2] + PQ_1_2 [compartment_1_2] <=> iS3YpPpHAmB_1_2 [compartment_1_2] + PQH_1_2 [compartment_1_2]
   rate = k1_1453 * iS3YpPpHAmBmm_1_2 * PQ_1_2 - k2_1453 * iS3YpPpHAmB_1_2 * PQH_1_2
   with k1_1453 = 250, k2_1453 = 2.5
1454. R604_1_2: S0YPHAmBmm_1_2 [compartment_1_2] + PQ_1_2 [compartment_1_2] <=> S0YPHAmB_1_2 [compartment_1_2] + PQH_1_2 [compartment_1_2]
   rate = k1_1454 * S0YPHAmBmm_1_2 * PQ_1_2 - k2_1454 * S0YPHAmB_1_2 * PQH_1_2
   with k1_1454 = 250, k2_1454 = 2.5
1455. R605_1_2: S0YpPHAmBmm_1_2 [compartment_1_2] + PQ_1_2 [compartment_1_2] <=> S0YpPHAmB_1_2 [compartment_1_2] + PQH_1_2 [compartment_1_2]
   rate = k1_1455 * S0YpPHAmBmm_1_2 * PQ_1_2 - k2_1455 * S0YpPHAmB_1_2 * PQH_1_2
   with k1_1455 = 250, k2_1455 = 2.5
1456. R606_1_2: iS0YpPHAmBmm_1_2 [compartment_1_2] + PQ_1_2 [compartment_1_2] <=> iS0YpPHAmB_1_2 [compartment_1_2] + PQH_1_2 [compartment_1_2]
   rate = k1_1456 * iS0YpPHAmBmm_1_2 * PQ_1_2 - k2_1456 * iS0YpPHAmB_1_2 * PQH_1_2
   with k1_1456 = 250, k2_1456 = 2.5
1457. R607_1_2: S1YPHAmBmm_1_2 [compartment_1_2] + PQ_1_2 [compartment_1_2] <=> S1YPHAmB_1_2 [compartment_1_2] + PQH_1_2 [compartment_1_2]
   rate = k1_1457 * S1YPHAmBmm_1_2 * PQ_1_2 - k2_1457 * S1YPHAmB_1_2 * PQH_1_2
   with k1_1457 = 250, k2_1457 = 2.5
1458. R608_1_2: S1YpPHAmBmm_1_2 [compartment_1_2] + PQ_1_2 [compartment_1_2] <=> S1YpPHAmB_1_2 [compartment_1_2] + PQH_1_2 [compartment_1_2]
   rate = k1_1458 * S1YpPHAmBmm_1_2 * PQ_1_2 - k2_1458 * S1YpPHAmB_1_2 * PQH_1_2
   with k1_1458 = 250, k2_1458 = 2.5
1459. R609_1_2: iS1YpPHAmBmm_1_2 [compartment_1_2] + PQ_1_2 [compartment_1_2] <=> iS1YpPHAmB_1_2 [compartment_1_2] + PQH_1_2 [compartment_1_2]
   rate = k1_1459 * iS1YpPHAmBmm_1_2 * PQ_1_2 - k2_1459 * iS1YpPHAmB_1_2 * PQH_1_2
   with k1_1459 = 250, k2_1459 = 2.5
1460. R610_1_2: S2YPHAmBmm_1_2 [compartment_1_2] + PQ_1_2 [compartment_1_2] <=> S2YPHAmB_1_2 [compartment_1_2] + PQH_1_2 [compartment_1_2]
   rate = k1_1460 * S2YPHAmBmm_1_2 * PQ_1_2 - k2_1460 * S2YPHAmB_1_2 * PQH_1_2
   with k1_1460 = 250, k2_1460 = 2.5
1461. R611_1_2: S2YpPHAmBmm_1_2 [compartment_1_2] + PQ_1_2 [compartment_1_2] <=> S2YpPHAmB_1_2 [compartment_1_2] + PQH_1_2 [compartment_1_2]
   rate = k1_1461 * S2YpPHAmBmm_1_2 * PQ_1_2 - k2_1461 * S2YpPHAmB_1_2 * PQH_1_2
   with k1_1461 = 250, k2_1461 = 2.5
1462. R612_1_2: iS2YpPHAmBmm_1_2 [compartment_1_2] + PQ_1_2 [compartment_1_2] <=> iS2YpPHAmB_1_2 [compartment_1_2] + PQH_1_2 [compartment_1_2]
   rate = k1_1462 * iS2YpPHAmBmm_1_2 * PQ_1_2 - k2_1462 * iS2YpPHAmB_1_2 * PQH_1_2
   with k1_1462 = 250, k2_1462 = 2.5
1463. R613_1_2: S3YPHAmBmm_1_2 [compartment_1_2] + PQ_1_2 [compartment_1_2] <=> S3YPHAmB_1_2 [compartment_1_2] + PQH_1_2 [compartment_1_2]
   rate = k1_1463 * S3YPHAmBmm_1_2 * PQ_1_2 - k2_1463 * S3YPHAmB_1_2 * PQH_1_2
   with k1_1463 = 250, k2_1463 = 2.5
1464. R614_1_2: S3YpPHAmBmm_1_2 [compartment_1_2] + PQ_1_2 [compartment_1_2] <=> S3YpPHAmB_1_2 [compartment_1_2] + PQH_1_2 [compartment_1_2]
   rate = k1_1464 * S3YpPHAmBmm_1_2 * PQ_1_2 - k2_1464 * S3YpPHAmB_1_2 * PQH_1_2
   with k1_1464 = 250, k2_1464 = 2.5
1465. R615_1_2: iS3YpPHAmBmm_1_2 [compartment_1_2] + PQ_1_2 [compartment_1_2] <=> iS3YpPHAmB_1_2 [compartment_1_2] + PQH_1_2 [compartment_1_2]
   rate = k1_1465 * iS3YpPHAmBmm_1_2 * PQ_1_2 - k2_1465 * iS3YpPHAmB_1_2 * PQH_1_2
   with k1_1465 = 250, k2_1465 = 2.5
1466. R616_1_2: S0YPHmABmm_1_2 [compartment_1_2] + PQ_1_2 [compartment_1_2] <=> S0YPHmAB_1_2 [compartment_1_2] + PQH_1_2 [compartment_1_2]
   rate = k1_1466 * S0YPHmABmm_1_2 * PQ_1_2 - k2_1466 * S0YPHmAB_1_2 * PQH_1_2
   with k1_1466 = 250, k2_1466 = 2.5
1467. R617_1_2: S0YpPHmABmm_1_2 [compartment_1_2] + PQ_1_2 [compartment_1_2] <=> S0YpPHmAB_1_2 [compartment_1_2] + PQH_1_2 [compartment_1_2]
   rate = k1_1467 * S0YpPHmABmm_1_2 * PQ_1_2 - k2_1467 * S0YpPHmAB_1_2 * PQH_1_2
   with k1_1467 = 250, k2_1467 = 2.5
1468. R618_1_2: iS0YpPHmABmm_1_2 [compartment_1_2] + PQ_1_2 [compartment_1_2] <=> iS0YpPHmAB_1_2 [compartment_1_2] + PQH_1_2 [compartment_1_2]
   rate = k1_1468 * iS0YpPHmABmm_1_2 * PQ_1_2 - k2_1468 * iS0YpPHmAB_1_2 * PQH_1_2
   with k1_1468 = 250, k2_1468 = 2.5
1469. R619_1_2: S1YPHmABmm_1_2 [compartment_1_2] + PQ_1_2 [compartment_1_2] <=> S1YPHmAB_1_2 [compartment_1_2] + PQH_1_2 [compartment_1_2]
   rate = k1_1469 * S1YPHmABmm_1_2 * PQ_1_2 - k2_1469 * S1YPHmAB_1_2 * PQH_1_2
   with k1_1469 = 250, k2_1469 = 2.5
1470. R620_1_2: S1YpPHmABmm_1_2 [compartment_1_2] + PQ_1_2 [compartment_1_2] <=> S1YpPHmAB_1_2 [compartment_1_2] + PQH_1_2 [compartment_1_2]
   rate = k1_1470 * S1YpPHmABmm_1_2 * PQ_1_2 - k2_1470 * S1YpPHmAB_1_2 * PQH_1_2
   with k1_1470 = 250, k2_1470 = 2.5
1471. R621_1_2: iS1YpPHmABmm_1_2 [compartment_1_2] + PQ_1_2 [compartment_1_2] <=> iS1YpPHmAB_1_2 [compartment_1_2] + PQH_1_2 [compartment_1_2]
   rate = k1_1471 * iS1YpPHmABmm_1_2 * PQ_1_2 - k2_1471 * iS1YpPHmAB_1_2 * PQH_1_2
   with k1_1471 = 250, k2_1471 = 2.5
1472. R622_1_2: S2YPHmABmm_1_2 [compartment_1_2] + PQ_1_2 [compartment_1_2] <=> S2YPHmAB_1_2 [compartment_1_2] + PQH_1_2 [compartment_1_2]
   rate = k1_1472 * S2YPHmABmm_1_2 * PQ_1_2 - k2_1472 * S2YPHmAB_1_2 * PQH_1_2
   with k1_1472 = 250, k2_1472 = 2.5
1473. R623_1_2: S2YpPHmABmm_1_2 [compartment_1_2] + PQ_1_2 [compartment_1_2] <=> S2YpPHmAB_1_2 [compartment_1_2] + PQH_1_2 [compartment_1_2]
   rate = k1_1473 * S2YpPHmABmm_1_2 * PQ_1_2 - k2_1473 * S2YpPHmAB_1_2 * PQH_1_2
   with k1_1473 = 250, k2_1473 = 2.5
1474. R624_1_2: iS2YpPHmABmm_1_2 [compartment_1_2] + PQ_1_2 [compartment_1_2] <=> iS2YpPHmAB_1_2 [compartment_1_2] + PQH_1_2 [compartment_1_2]
   rate = k1_1474 * iS2YpPHmABmm_1_2 * PQ_1_2 - k2_1474 * iS2YpPHmAB_1_2 * PQH_1_2
   with k1_1474 = 250, k2_1474 = 2.5
1475. R625_1_2: S3YPHmABmm_1_2 [compartment_1_2] + PQ_1_2 [compartment_1_2] <=> S3YPHmAB_1_2 [compartment_1_2] + PQH_1_2 [compartment_1_2]
   rate = k1_1475 * S3YPHmABmm_1_2 * PQ_1_2 - k2_1475 * S3YPHmAB_1_2 * PQH_1_2
   with k1_1475 = 250, k2_1475 = 2.5
1476. R626_1_2: S3YpPHmABmm_1_2 [compartment_1_2] + PQ_1_2 [compartment_1_2] <=> S3YpPHmAB_1_2 [compartment_1_2] + PQH_1_2 [compartment_1_2]
   rate = k1_1476 * S3YpPHmABmm_1_2 * PQ_1_2 - k2_1476 * S3YpPHmAB_1_2 * PQH_1_2
   with k1_1476 = 250, k2_1476 = 2.5
1477. R627_1_2: iS3YpPHmABmm_1_2 [compartment_1_2] + PQ_1_2 [compartment_1_2] <=> iS3YpPHmAB_1_2 [compartment_1_2] + PQH_1_2 [compartment_1_2]
   rate = k1_1477 * iS3YpPHmABmm_1_2 * PQ_1_2 - k2_1477 * iS3YpPHmAB_1_2 * PQH_1_2
   with k1_1477 = 250, k2_1477 = 2.5
1478. R628_1_2: S0YPeHAmBmm_1_2 [compartment_1_2] + PQ_1_2 [compartment_1_2] <=> S0YPeHAmB_1_2 [compartment_1_2] + PQH_1_2 [compartment_1_2]
   rate = k1_1478 * S0YPeHAmBmm_1_2 * PQ_1_2 - k2_1478 * S0YPeHAmB_1_2 * PQH_1_2
   with k1_1478 = 250, k2_1478 = 2.5
1479. R629_1_2: S0YpPeHAmBmm_1_2 [compartment_1_2] + PQ_1_2 [compartment_1_2] <=> S0YpPeHAmB_1_2 [compartment_1_2] + PQH_1_2 [compartment_1_2]
   rate = k1_1479 * S0YpPeHAmBmm_1_2 * PQ_1_2 - k2_1479 * S0YpPeHAmB_1_2 * PQH_1_2
   with k1_1479 = 250, k2_1479 = 2.5
1480. R630_1_2: iS0YpPeHAmBmm_1_2 [compartment_1_2] + PQ_1_2 [compartment_1_2] <=> iS0YpPeHAmB_1_2 [compartment_1_2] + PQH_1_2 [compartment_1_2]
   rate = k1_1480 * iS0YpPeHAmBmm_1_2 * PQ_1_2 - k2_1480 * iS0YpPeHAmB_1_2 * PQH_1_2
   with k1_1480 = 250, k2_1480 = 2.5
1481. R631_1_2: S1YPeHAmBmm_1_2 [compartment_1_2] + PQ_1_2 [compartment_1_2] <=> S1YPeHAmB_1_2 [compartment_1_2] + PQH_1_2 [compartment_1_2]
   rate = k1_1481 * S1YPeHAmBmm_1_2 * PQ_1_2 - k2_1481 * S1YPeHAmB_1_2 * PQH_1_2
   with k1_1481 = 250, k2_1481 = 2.5
1482. R632_1_2: S1YpPeHAmBmm_1_2 [compartment_1_2] + PQ_1_2 [compartment_1_2] <=> S1YpPeHAmB_1_2 [compartment_1_2] + PQH_1_2 [compartment_1_2]
   rate = k1_1482 * S1YpPeHAmBmm_1_2 * PQ_1_2 - k2_1482 * S1YpPeHAmB_1_2 * PQH_1_2
   with k1_1482 = 250, k2_1482 = 2.5
1483. R633_1_2: iS1YpPeHAmBmm_1_2 [compartment_1_2] + PQ_1_2 [compartment_1_2] <=> iS1YpPeHAmB_1_2 [compartment_1_2] + PQH_1_2 [compartment_1_2]
   rate = k1_1483 * iS1YpPeHAmBmm_1_2 * PQ_1_2 - k2_1483 * iS1YpPeHAmB_1_2 * PQH_1_2
   with k1_1483 = 250, k2_1483 = 2.5
1484. R634_1_2: S2YPeHAmBmm_1_2 [compartment_1_2] + PQ_1_2 [compartment_1_2] <=> S2YPeHAmB_1_2 [compartment_1_2] + PQH_1_2 [compartment_1_2]
   rate = k1_1484 * S2YPeHAmBmm_1_2 * PQ_1_2 - k2_1484 * S2YPeHAmB_1_2 * PQH_1_2
   with k1_1484 = 250, k2_1484 = 2.5
1485. R635_1_2: S2YpPeHAmBmm_1_2 [compartment_1_2] + PQ_1_2 [compartment_1_2] <=> S2YpPeHAmB_1_2 [compartment_1_2] + PQH_1_2 [compartment_1_2]
   rate = k1_1485 * S2YpPeHAmBmm_1_2 * PQ_1_2 - k2_1485 * S2YpPeHAmB_1_2 * PQH_1_2
   with k1_1485 = 250, k2_1485 = 2.5
1486. R636_1_2: iS2YpPeHAmBmm_1_2 [compartment_1_2] + PQ_1_2 [compartment_1_2] <=> iS2YpPeHAmB_1_2 [compartment_1_2] + PQH_1_2 [compartment_1_2]
   rate = k1_1486 * iS2YpPeHAmBmm_1_2 * PQ_1_2 - k2_1486 * iS2YpPeHAmB_1_2 * PQH_1_2
   with k1_1486 = 250, k2_1486 = 2.5
1487. R637_1_2: S3YPeHAmBmm_1_2 [compartment_1_2] + PQ_1_2 [compartment_1_2] <=> S3YPeHAmB_1_2 [compartment_1_2] + PQH_1_2 [compartment_1_2]
   rate = k1_1487 * S3YPeHAmBmm_1_2 * PQ_1_2 - k2_1487 * S3YPeHAmB_1_2 * PQH_1_2
   with k1_1487 = 250, k2_1487 = 2.5
1488. R638_1_2: S3YpPeHAmBmm_1_2 [compartment_1_2] + PQ_1_2 [compartment_1_2] <=> S3YpPeHAmB_1_2 [compartment_1_2] + PQH_1_2 [compartment_1_2]
   rate = k1_1488 * S3YpPeHAmBmm_1_2 * PQ_1_2 - k2_1488 * S3YpPeHAmB_1_2 * PQH_1_2
   with k1_1488 = 250, k2_1488 = 2.5
1489. R639_1_2: iS3YpPeHAmBmm_1_2 [compartment_1_2] + PQ_1_2 [compartment_1_2] <=> iS3YpPeHAmB_1_2 [compartment_1_2] + PQH_1_2 [compartment_1_2]
   rate = k1_1489 * iS3YpPeHAmBmm_1_2 * PQ_1_2 - k2_1489 * iS3YpPeHAmB_1_2 * PQH_1_2
   with k1_1489 = 250, k2_1489 = 2.5
1490. R640_1_2: S0YPpHmAmBmm_1_2 [compartment_1_2] + PQ_1_2 [compartment_1_2] <=> S0YPpHmAmB_1_2 [compartment_1_2] + PQH_1_2 [compartment_1_2]
   rate = k1_1490 * S0YPpHmAmBmm_1_2 * PQ_1_2 - k2_1490 * S0YPpHmAmB_1_2 * PQH_1_2
   with k1_1490 = 250, k2_1490 = 2.5
1491. R641_1_2: S0YpPpHmAmBmm_1_2 [compartment_1_2] + PQ_1_2 [compartment_1_2] <=> S0YpPpHmAmB_1_2 [compartment_1_2] + PQH_1_2 [compartment_1_2]
   rate = k1_1491 * S0YpPpHmAmBmm_1_2 * PQ_1_2 - k2_1491 * S0YpPpHmAmB_1_2 * PQH_1_2
   with k1_1491 = 250, k2_1491 = 2.5
1492. R642_1_2: iS0YpPpHmAmBmm_1_2 [compartment_1_2] + PQ_1_2 [compartment_1_2] <=> iS0YpPpHmAmB_1_2 [compartment_1_2] + PQH_1_2 [compartment_1_2]
   rate = k1_1492 * iS0YpPpHmAmBmm_1_2 * PQ_1_2 - k2_1492 * iS0YpPpHmAmB_1_2 * PQH_1_2
   with k1_1492 = 250, k2_1492 = 2.5
1493. R643_1_2: S1YPpHmAmBmm_1_2 [compartment_1_2] + PQ_1_2 [compartment_1_2] <=> S1YPpHmAmB_1_2 [compartment_1_2] + PQH_1_2 [compartment_1_2]
   rate = k1_1493 * S1YPpHmAmBmm_1_2 * PQ_1_2 - k2_1493 * S1YPpHmAmB_1_2 * PQH_1_2
   with k1_1493 = 250, k2_1493 = 2.5
1494. R644_1_2: S1YpPpHmAmBmm_1_2 [compartment_1_2] + PQ_1_2 [compartment_1_2] <=> S1YpPpHmAmB_1_2 [compartment_1_2] + PQH_1_2 [compartment_1_2]
   rate = k1_1494 * S1YpPpHmAmBmm_1_2 * PQ_1_2 - k2_1494 * S1YpPpHmAmB_1_2 * PQH_1_2
   with k1_1494 = 250, k2_1494 = 2.5
1495. R645_1_2: iS1YpPpHmAmBmm_1_2 [compartment_1_2] + PQ_1_2 [compartment_1_2] <=> iS1YpPpHmAmB_1_2 [compartment_1_2] + PQH_1_2 [compartment_1_2]
   rate = k1_1495 * iS1YpPpHmAmBmm_1_2 * PQ_1_2 - k2_1495 * iS1YpPpHmAmB_1_2 * PQH_1_2
   with k1_1495 = 250, k2_1495 = 2.5
1496. R646_1_2: S2YPpHmAmBmm_1_2 [compartment_1_2] + PQ_1_2 [compartment_1_2] <=> S2YPpHmAmB_1_2 [compartment_1_2] + PQH_1_2 [compartment_1_2]
   rate = k1_1496 * S2YPpHmAmBmm_1_2 * PQ_1_2 - k2_1496 * S2YPpHmAmB_1_2 * PQH_1_2
   with k1_1496 = 250, k2_1496 = 2.5
1497. R647_1_2: S2YpPpHmAmBmm_1_2 [compartment_1_2] + PQ_1_2 [compartment_1_2] <=> S2YpPpHmAmB_1_2 [compartment_1_2] + PQH_1_2 [compartment_1_2]
   rate = k1_1497 * S2YpPpHmAmBmm_1_2 * PQ_1_2 - k2_1497 * S2YpPpHmAmB_1_2 * PQH_1_2
   with k1_1497 = 250, k2_1497 = 2.5
1498. R648_1_2: iS2YpPpHmAmBmm_1_2 [compartment_1_2] + PQ_1_2 [compartment_1_2] <=> iS2YpPpHmAmB_1_2 [compartment_1_2] + PQH_1_2 [compartment_1_2]
   rate = k1_1498 * iS2YpPpHmAmBmm_1_2 * PQ_1_2 - k2_1498 * iS2YpPpHmAmB_1_2 * PQH_1_2
   with k1_1498 = 250, k2_1498 = 2.5
1499. R649_1_2: S3YPpHmAmBmm_1_2 [compartment_1_2] + PQ_1_2 [compartment_1_2] <=> S3YPpHmAmB_1_2 [compartment_1_2] + PQH_1_2 [compartment_1_2]
   rate = k1_1499 * S3YPpHmAmBmm_1_2 * PQ_1_2 - k2_1499 * S3YPpHmAmB_1_2 * PQH_1_2
   with k1_1499 = 250, k2_1499 = 2.5
1500. R650_1_2: S3YpPpHmAmBmm_1_2 [compartment_1_2] + PQ_1_2 [compartment_1_2] <=> S3YpPpHmAmB_1_2 [compartment_1_2] + PQH_1_2 [compartment_1_2]
   rate = k1_1500 * S3YpPpHmAmBmm_1_2 * PQ_1_2 - k2_1500 * S3YpPpHmAmB_1_2 * PQH_1_2
   with k1_1500 = 250, k2_1500 = 2.5
1501. R651_1_2: iS3YpPpHmAmBmm_1_2 [compartment_1_2] + PQ_1_2 [compartment_1_2] <=> iS3YpPpHmAmB_1_2 [compartment_1_2] + PQH_1_2 [compartment_1_2]
   rate = k1_1501 * iS3YpPpHmAmBmm_1_2 * PQ_1_2 - k2_1501 * iS3YpPpHmAmB_1_2 * PQH_1_2
   with k1_1501 = 250, k2_1501 = 2.5
1502. R652_1_2: S0YPHmAmBmm_1_2 [compartment_1_2] + PQ_1_2 [compartment_1_2] <=> S0YPHmAmB_1_2 [compartment_1_2] + PQH_1_2 [compartment_1_2]
   rate = k1_1502 * S0YPHmAmBmm_1_2 * PQ_1_2 - k2_1502 * S0YPHmAmB_1_2 * PQH_1_2
   with k1_1502 = 250, k2_1502 = 2.5
1503. R653_1_2: S0YpPHmAmBmm_1_2 [compartment_1_2] + PQ_1_2 [compartment_1_2] <=> S0YpPHmAmB_1_2 [compartment_1_2] + PQH_1_2 [compartment_1_2]
   rate = k1_1503 * S0YpPHmAmBmm_1_2 * PQ_1_2 - k2_1503 * S0YpPHmAmB_1_2 * PQH_1_2
   with k1_1503 = 250, k2_1503 = 2.5
1504. R654_1_2: iS0YpPHmAmBmm_1_2 [compartment_1_2] + PQ_1_2 [compartment_1_2] <=> iS0YpPHmAmB_1_2 [compartment_1_2] + PQH_1_2 [compartment_1_2]
   rate = k1_1504 * iS0YpPHmAmBmm_1_2 * PQ_1_2 - k2_1504 * iS0YpPHmAmB_1_2 * PQH_1_2
   with k1_1504 = 250, k2_1504 = 2.5
1505. R655_1_2: S1YPHmAmBmm_1_2 [compartment_1_2] + PQ_1_2 [compartment_1_2] <=> S1YPHmAmB_1_2 [compartment_1_2] + PQH_1_2 [compartment_1_2]
   rate = k1_1505 * S1YPHmAmBmm_1_2 * PQ_1_2 - k2_1505 * S1YPHmAmB_1_2 * PQH_1_2
   with k1_1505 = 250, k2_1505 = 2.5
1506. R656_1_2: S1YpPHmAmBmm_1_2 [compartment_1_2] + PQ_1_2 [compartment_1_2] <=> S1YpPHmAmB_1_2 [compartment_1_2] + PQH_1_2 [compartment_1_2]
   rate = k1_1506 * S1YpPHmAmBmm_1_2 * PQ_1_2 - k2_1506 * S1YpPHmAmB_1_2 * PQH_1_2
   with k1_1506 = 250, k2_1506 = 2.5
1507. R657_1_2: iS1YpPHmAmBmm_1_2 [compartment_1_2] + PQ_1_2 [compartment_1_2] <=> iS1YpPHmAmB_1_2 [compartment_1_2] + PQH_1_2 [compartment_1_2]
   rate = k1_1507 * iS1YpPHmAmBmm_1_2 * PQ_1_2 - k2_1507 * iS1YpPHmAmB_1_2 * PQH_1_2
   with k1_1507 = 250, k2_1507 = 2.5
1508. R658_1_2: S2YPHmAmBmm_1_2 [compartment_1_2] + PQ_1_2 [compartment_1_2] <=> S2YPHmAmB_1_2 [compartment_1_2] + PQH_1_2 [compartment_1_2]
   rate = k1_1508 * S2YPHmAmBmm_1_2 * PQ_1_2 - k2_1508 * S2YPHmAmB_1_2 * PQH_1_2
   with k1_1508 = 250, k2_1508 = 2.5
1509. R659_1_2: S2YpPHmAmBmm_1_2 [compartment_1_2] + PQ_1_2 [compartment_1_2] <=> S2YpPHmAmB_1_2 [compartment_1_2] + PQH_1_2 [compartment_1_2]
   rate = k1_1509 * S2YpPHmAmBmm_1_2 * PQ_1_2 - k2_1509 * S2YpPHmAmB_1_2 * PQH_1_2
   with k1_1509 = 250, k2_1509 = 2.5
1510. R660_1_2: iS2YpPHmAmBmm_1_2 [compartment_1_2] + PQ_1_2 [compartment_1_2] <=> iS2YpPHmAmB_1_2 [compartment_1_2] + PQH_1_2 [compartment_1_2]
   rate = k1_1510 * iS2YpPHmAmBmm_1_2 * PQ_1_2 - k2_1510 * iS2YpPHmAmB_1_2 * PQH_1_2
   with k1_1510 = 250, k2_1510 = 2.5
1511. R661_1_2: S3YPHmAmBmm_1_2 [compartment_1_2] + PQ_1_2 [compartment_1_2] <=> S3YPHmAmB_1_2 [compartment_1_2] + PQH_1_2 [compartment_1_2]
   rate = k1_1511 * S3YPHmAmBmm_1_2 * PQ_1_2 - k2_1511 * S3YPHmAmB_1_2 * PQH_1_2
   with k1_1511 = 250, k2_1511 = 2.5
1512. R662_1_2: S3YpPHmAmBmm_1_2 [compartment_1_2] + PQ_1_2 [compartment_1_2] <=> S3YpPHmAmB_1_2 [compartment_1_2] + PQH_1_2 [compartment_1_2]
   rate = k1_1512 * S3YpPHmAmBmm_1_2 * PQ_1_2 - k2_1512 * S3YpPHmAmB_1_2 * PQH_1_2
   with k1_1512 = 250, k2_1512 = 2.5
1513. R663_1_2: iS3YpPHmAmBmm_1_2 [compartment_1_2] + PQ_1_2 [compartment_1_2] <=> iS3YpPHmAmB_1_2 [compartment_1_2] + PQH_1_2 [compartment_1_2]
   rate = k1_1513 * iS3YpPHmAmBmm_1_2 * PQ_1_2 - k2_1513 * iS3YpPHmAmB_1_2 * PQH_1_2
   with k1_1513 = 250, k2_1513 = 2.5
1514. R664_1_2: S0YPeHmAmBmm_1_2 [compartment_1_2] + PQ_1_2 [compartment_1_2] <=> S0YPeHmAmB_1_2 [compartment_1_2] + PQH_1_2 [compartment_1_2]
   rate = k1_1514 * S0YPeHmAmBmm_1_2 * PQ_1_2 - k2_1514 * S0YPeHmAmB_1_2 * PQH_1_2
   with k1_1514 = 250, k2_1514 = 2.5
1515. R665_1_2: S0YpPeHmAmBmm_1_2 [compartment_1_2] + PQ_1_2 [compartment_1_2] <=> S0YpPeHmAmB_1_2 [compartment_1_2] + PQH_1_2 [compartment_1_2]
   rate = k1_1515 * S0YpPeHmAmBmm_1_2 * PQ_1_2 - k2_1515 * S0YpPeHmAmB_1_2 * PQH_1_2
   with k1_1515 = 250, k2_1515 = 2.5
1516. R666_1_2: iS0YpPeHmAmBmm_1_2 [compartment_1_2] + PQ_1_2 [compartment_1_2] <=> iS0YpPeHmAmB_1_2 [compartment_1_2] + PQH_1_2 [compartment_1_2]
   rate = k1_1516 * iS0YpPeHmAmBmm_1_2 * PQ_1_2 - k2_1516 * iS0YpPeHmAmB_1_2 * PQH_1_2
   with k1_1516 = 250, k2_1516 = 2.5